GalR regulon
Thermotoga sp. RQ2, RegPrecise 3

Biological process: Galactosides utilization
Effector: Galactose
Regulator family: LacI
Regulator locus tag: TRQ2_1618
Regulog: GalR - Thermotogales
Regulator type: Transcription factor
Regulation mode: repressor
Size: 15 genes in 2 operons
Method: comparative genomics reconstruction; positions are relative to the first gene's start codon

Regulated operons:
Operon ganE-ganF-ganG-ganA-galR
  Site: ACGGTAACGTTTACGT at -51 (score 5.6)
  ganE (TRQ2_1614): Galactose oligosaccharide ABC transporter, substrate binding periplasmic protein
  ganF (TRQ2_1615): Galactose oligosaccharide ABC transporter, permease protein
  ganG (TRQ2_1616): Galactose oligosaccharide ABC transporter, permease protein
  ganA (TRQ2_1617): Arabinogalactan endo-1,4-beta-galactosidase (EC 3.2.1.89)
  galR (TRQ2_1618): Predicted regulator of galactoside utilization, LacI family
Operon ltpE-ltpF-ltpG-ltpK-lacA-ltpL-lacZ-galA-galT-galK
  Site: ACGTGAACGTTCACGG at -52 (score 5.4)
  ltpE (TRQ2_1619): Predicted galactoside ABC transporter, sugar-binding protein
  ltpF (TRQ2_1620): Predicted galactoside ABC transporter, permease protein 1
  ltpG (TRQ2_1621): Predicted galactoside ABC transporter, permease protein 2
  ltpK (TRQ2_1622): Predicted galactoside ABC transporter, ATP-binding protein 1
  lacA (TRQ2_1623): Beta-galactosidase (EC 3.2.1.23), LacA family
  ltpL (TRQ2_1624): Predicted galactoside ABC transporter, ATP-binding protein 2
  lacZ (TRQ2_1625): Beta-galactosidase (EC 3.2.1.23), LacZ family
  galA (TRQ2_1626): Alpha-galactosidase (EC 3.2.1.22)
  galT (TRQ2_1627): Galactose-1-phosphate uridylyltransferase (EC 2.7.7.10)
  galK (TRQ2_1628): Galactokinase (EC 2.7.1.6)
